A human gene variant entry

[Variations]
  mutations; OmimVar: 610681

[Networks]
  Glycogen metabolism (nt06017)

[Diseases]
  Glycogen storage disease type VII (H01945)

This variant is PFKM deficiency.
KEGG variant 5213v1, Homo sapiens
Type: Loss of function
Gene: PFKM  phosphofructokinase, muscle

[References]
  Hamaguchi T et al. Novel missense mutation (W686C) of the phosphofructokinase-M gene in a Japanese patient with a mild form of glycogenosis VII. PMID:8889589
